dodecanoyl-CoA + (R)-carnitine = O-dodecanoyl-R-carnitine + CoA
Rhea reaction RHEA:40279

Left side:
- dodecanoyl-CoA [lauroyl-CoA(4−)]: CHEBI:57375; formula C33H54N7O17P3S, charge -4; SMILES CCCCCCCCCCCC(=O)SCCNC(=O)CCNC(=O)[C@H](O)C(C)(C)COP(=O)([O-])OP(=O)([O-])OC[C@H]1O[C@@H](n2cnc3c(N)ncnc32)[C@H](O)[C@@H]1OP(=O)([O-])[O-]
- (R)-carnitine: CHEBI:16347; formula C7H15NO3, charge 0; SMILES C[N+](C)(C)C[C@H](O)CC(=O)[O-]
Right side:
- O-dodecanoyl-R-carnitine [O-lauroyl-L-carnitine]: CHEBI:77086; formula C19H37NO4, charge 0; SMILES CCCCCCCCCCCC(=O)O[C@H](CC(=O)[O-])C[N+](C)(C)C
- CoA [coenzyme A(4−)]: CHEBI:57287; formula C21H32N7O16P3S, charge -4; SMILES CC(C)(COP(=O)([O-])OP(=O)([O-])OC[C@H]1O[C@@H](n2cnc3c(N)ncnc32)[C@H](O)[C@@H]1OP(=O)([O-])[O-])[C@@H](O)C(=O)NCCC(=O)NCCS
Reaction SMILES (left to right): CCCCCCCCCCCC(=O)SCCNC(=O)CCNC(=O)[C@H](O)C(C)(C)COP(=O)([O-])OP(=O)([O-])OC[C@H]1O[C@@H](N2C=NC3=C2N=CN=C3N)[C@H](O)[C@@H]1OP(=O)([O-])[O-].C[N+](C)(C)C[C@H](O)CC(=O)[O-]>>CCCCCCCCCCCC(=O)O[C@H](CC(=O)[O-])C[N+](C)(C)C.CC(C)(COP(=O)([O-])OP(=O)([O-])OC[C@H]1O[C@@H](N2C=NC3=C2N=CN=C3N)[C@H](O)[C@@H]1OP(=O)([O-])[O-])[C@@H](O)C(=O)NCCC(=O)NCCS
Status: approved, chemically balanced.
Cross-references: MetaCyc RXN-18373
Specific form of: a fatty acyl-CoA + (R)-carnitine = a fatty acyl-L-carnitine + CoA (RHEA:78751)

Enzymes curated in Swiss-Prot (8 proteins, 8 organisms):
- Homo sapiens (Human): CPT2, Carnitine O-palmitoyltransferase 2, mitochondrial (P23786; experimental; PMID:20538056)
- Bos taurus (Bovine): CPT2, Carnitine O-palmitoyltransferase 2, mitochondrial (Q2KJB7; by similarity)
- Danio rerio (Zebrafish) (Brachydanio rerio): cpt2, Carnitine O-palmitoyltransferase 2, mitochondrial (Q5U3U3; by similarity)
- Macaca fascicularis (Crab-eating macaque) (Cynomolgus monkey): CPT2, Carnitine O-palmitoyltransferase 2, mitochondrial (Q60HG9; by similarity)
- Mus musculus (Mouse): Cpt2, Carnitine O-palmitoyltransferase 2, mitochondrial (P52825; by similarity)
- Rattus norvegicus (Rat): Cpt2, Carnitine O-palmitoyltransferase 2, mitochondrial (P18886; by similarity)
- Xenopus laevis (African clawed frog): cpt2, Carnitine O-palmitoyltransferase 2, mitochondrial (Q7ZXE1; by similarity)
- Xenopus tropicalis (Western clawed frog) (Silurana tropicalis): cpt2, Carnitine O-palmitoyltransferase 2, mitochondrial (Q6P4X5; by similarity)

Literature: PMID:20538056, PMID:2705528
